Curated chemical-gene interactions, Comparative Toxicogenomics Database
Organism: Xenopus tropicalis

Effects on cell and tissue processes:
- [pentabromodiphenyl ether results in increased positive regulation of estradiol secretion] which results in increased secretion of the compound, in Gonads (PMID 31393593)

Compound: Estradiol (MeSH D004958)
